Signalling pathway with encoded therapeutic value information
Identifying therapeutic targets in a combined EGFR–TGFβR signalling cascade using a multiscale agent-based cancer model. Zhihui Wang, et al. Math Med Biol. 2012 Mar;29(1):95-108. PMC3499073, F5

Signalling pathway with encoded therapeutic value information. Therapeutic targets are presented with a different colour (red for pathway inhibition (a) and blue for parameter amplification (b)) and font size according to their TI rankings; a target with a higher ranking has a deeper colour and larger font size. The number at the top-right corner of each target indicates the variation that leads to a favourable tumour outcome. A colour version of this figure is available at www.imammb.oxfordjournals.org.

Automatic matches of the figure's words to Homo sapiens gene names (unchecked): PRKCI, MAP2K2, PRKCH, PRKCZ, EGF, PRKCQ, PLCG2, PRKCE, PRKD3, MAP2K1, PRKCG, MAPK3, KRAS, PLCG1, NRAS, PRKCD, TGFBR2, TGFB1, MAPK1, TGFBR1, PRKCB, HRAS, EGFR, PRKCA, TGFB2, TGFB3, ARAF, TGFBR3, RAF1, BRAF
